Isopenicillin N (cpd03296) in ModelSEED biochemistry

formula C14H20N3O6S, charge -1, mass 358.0; SMILES CC1(C)S[C@@H]2[C@H](NC(=O)CCC[C@H]([NH3+])C(=O)[O-])C(=O)N2[C@H]1C(=O)[O-]; InChIKey MIFYHUACUWQUKT-GTQWGBSQSA-M

Synonyms: (2S,5R,6R)-6-{[(5S)-5-ammonio-5-carboxylatopentanoyl]amino}-3,3-dimethyl-7-oxo-4-thia-1-azabicyclo[3.2.0]heptane-2-carboxylate; 6beta-[(5S)-5-ammonio-5-carboxylatopentanamido]-2,2-dimethylpenam-3alpha-carboxylate; isopenicillin N anion

KEGG C05557; MetaCyc ISOPENICILLIN-N; ChEBI 58399

Formed in:
- O2 + ACV => 2 H2O + Isopenicillin N (rxn03327, EC 1.21.3.1)
Consumed in:
- Isopenicillin N <=> Penicillin N (rxn02896, EC 5.1.1.17)
- H2O + Phenylacetyl-CoA + Isopenicillin N <=> CoA + H+ + L-2-Aminoadipate + Penicillin G (rxn03325, EC 2.3.1.164)
- H2O + Isopenicillin N + Acyl-CoA <=> CoA + H+ + L-2-Aminoadipate + Penam (rxn07098, EC 2.3.1.164)
- H2O + Octanoyl-CoA + Isopenicillin N <=> CoA + H+ + L-2-Aminoadipate + Penicillin K (rxn25166, EC 2.3.1.164)
- H2O + Isopenicillin N <=> H+ + L-2-Aminoadipate + 6-Aminopenicillanate (rxn47314)